Thiamine diphosphate biosynthesis in Listeria innocua serovar 6a (strain ATCC BAA-680 / CLIP 11262)

Class: Cofactor biosynthesis

Member: Probable tRNA sulfurtransferase, gene thiI (lin1634), UniProt Q92BB6, EC 2.8.1.4
  [ThiI sulfur-carrier protein]-S-sulfanyl-L-cysteine + a uridine in tRNA + 2 reduced [2Fe-2S]-[ferredoxin] + ATP + H(+) = [ThiI sulfur-carrier protein]-L-cysteine + a 4-thiouridine in tRNA + 2 oxidized [2Fe-2S]-[ferredoxin] + AMP + diphosphate [RHEA:24176]
  [ThiS sulfur-carrier protein]-C-terminal Gly-Gly-AMP + S-sulfanyl-L-cysteinyl-[cysteine desulfurase] + AH2 = [ThiS sulfur-carrier protein]-C-terminal-Gly-aminoethanethioate + L-cysteinyl-[cysteine desulfurase] + A + AMP + 2 H(+) [RHEA:43340]
  Location: Cytoplasm
  Evidence for the pathway: by sequence model

Sub-pathway: 4-methyl-5-(2-phosphoethyl)-thiazole from 5-(2-hydroxyethyl)-4-methylthiazole
Step 1 of 1: Hydroxyethylthiazole kinase, gene thiM (lin0341), UniProt Q92EW7, EC 2.7.1.50
  5-(2-hydroxyethyl)-4-methylthiazole + ATP = 4-methyl-5-(2-phosphooxyethyl)-thiazole + ADP + H(+) [RHEA:24212]
  Cofactors: Mg(2+)
  Evidence for the pathway: by sequence model

Sub-pathway: thiamine phosphate from 4-amino-2-methyl-5-diphosphomethylpyrimidine and 4-methyl-5-(2-phosphoethyl)-thiazole
Step 1 of 1: Thiamine-phosphate synthase, gene thiE (lin0343), UniProt Q92EW5, EC 2.5.1.3
  2-[(2R,5Z)-2-carboxy-4-methylthiazol-5(2H)-ylidene]ethyl phosphate + 4-amino-2-methyl-5-(diphosphooxymethyl)pyrimidine + 2 H(+) = thiamine phosphate + CO2 + diphosphate [RHEA:47844]
  2-(2-carboxy-4-methylthiazol-5-yl)ethyl phosphate + 4-amino-2-methyl-5-(diphosphooxymethyl)pyrimidine + 2 H(+) = thiamine phosphate + CO2 + diphosphate [RHEA:47848]
  4-methyl-5-(2-phosphooxyethyl)-thiazole + 4-amino-2-methyl-5-(diphosphooxymethyl)pyrimidine + H(+) = thiamine phosphate + diphosphate [RHEA:22328]
  Cofactors: Mg(2+)
  Function: Condenses 4-methyl-5-(beta-hydroxyethyl)thiazole monophosphate (THZ-P) and 2-methyl-4-amino-5-hydroxymethyl pyrimidine pyrophosphate (HMP-PP) to form thiamine monophosphate (TMP).
  Evidence for the pathway: by sequence model
